Ral guanine nucleotide dissociation stimulator-like 2 (gene RGL2, UniProt O15211, HMDBP08543, locus 6p21.3); also called RalGDS-like 2, RalGDS-like factor, Ras-associated protein RAB2L

Organism: Homo sapiens
General function: Involved in signal transduction
Specific function: Probable guanine nucleotide exchange factor. Putative effector of Ras and/or Rap. Associates with the GTP-bound form of Rap 1A and H-Ras in vitro
Domains: RA (PF00788), RasGEF (PF00617), RasGEF_N (PF00618)

Associated metabolites:
Guanosine triphosphate; Guanosine diphosphate; Guanosine monophosphate

Gene Ontology:
Component: cell part; intracellular
Function: enzyme regulator activity; guanyl-nucleotide exchange factor activity; gtpase regulator activity; nucleoside-triphosphatase regulator activity
Process: intracellular signal transduction; biological regulation; regulation of small gtpase mediated signal transduction; regulation of signal transduction; regulation of cell communication; small gtpase mediated signal transduction; regulation of biological process; regulation of cellular process; signal transduction

References:
PMID 14574404, PMID 15489334, PMID 11230166, PMID 18220336, PMID 9545376, PMID 8976381